MNXR196726: RXN-13391.c

Reaction: 1-[4,5,7,10-tetrahydroxy-3-(3-oxobutanoyl)anthracen-2-yl]pentane-1,2,4-trione (MNXM1372602) + CO2 (MNXM13) + a holo acp domain within a [polyketide synthase] (MNXM3339) = acetoacetate (MNXM729595) + 2-oxo-2-[4,5,7,10-tetrahydroxy-3-(3-oxobutanoyl)anthracen-2-yl]acetyl-[PKS-acp] (MNXM97278)
Mass and charge balanced.
Compounds:
- 1-[4,5,7,10-tetrahydroxy-3-(3-oxobutanoyl)anthracen-2-yl]pentane-1,2,4-trione (MNXM1372602; seedM:cpd24320), C23H17O9, charge -1, SMILES CC(=O)C=C([O-])C1=C(O)C2=C(O)C3=C(O)C=C(O)C=C3C=C2C=C1C(=O)C(O)=CC(C)=O
- CO2 (MNXM13; chebi:16526), CO2, charge 0, SMILES O=C=O
- a holo acp domain within a [polyketide synthase] (MNXM3339; metacycM:Polyketide-ACP-Proteins), C14H25N3O8PS*2, charge -1, SMILES [*]N[C@@H](COP(=O)([O-])OCC(C)(C)[C@@H](O)C(=O)NCCC(=O)NCCS)C([*])=O
- acetoacetate (MNXM729595; chebi:13705), C4H5O3, charge -1, SMILES CC(=O)CC(=O)[O-]
- 2-oxo-2-[4,5,7,10-tetrahydroxy-3-(3-oxobutanoyl)anthracen-2-yl]acetyl-[PKS-acp] (MNXM97278; metacycM:CPD-14357), C34H37N3O16PS*2, charge -1, SMILES [*]N[C@@H](COP(=O)([O-])OCC(C)(C)[C@@H](O)C(=O)NCCC(=O)NCCSC(=O)C(=O)C1=CC2=C(C(O)=C3C(O)=CC(O)=CC3=C2)C(O)=C1C(=O)CC(C)=O)C([*])=O

The same reaction in each source database:
- ModelSEED rxn23640 (RXN-13391.c): Acetoacetate + CPD-14357 = CO2 + H+ + 1-[4,5,7,10-tetrahydroxy-3-(3-oxobutanoyl)anthracen-2-yl]pentane-1,2,4-trione + Polyketide-ACP-Proteins
